S-adenosyl-L-methionine biosynthesis in Blochmanniella pennsylvanica (strain BPEN)

Class: Amino-acid biosynthesis

Sub-pathway: S-adenosyl-L-methionine from L-methionine
Step 1 of 1: S-adenosylmethionine synthase, gene metK (BPEN_259), UniProt Q493F2, EC 2.5.1.6
  L-methionine + ATP + H2O = S-adenosyl-L-methionine + phosphate + diphosphate [RHEA:21080]
  Cofactors: Mg(2+), K(+)
  Location: Cytoplasm
  Evidence for the pathway: by sequence model
